capsule polysaccharide biosynthesis locus of Bacteroides fragilis (PUL0511)

Experimentally studied polysaccharide utilization locus (dbCAN-PUL).
Substrate: capsule polysaccharide
Direction: biosynthesis
Organism: Bacteroides fragilis
Genome: CR626927.1, 5103508-2413419
Loci: BF2048-BF2062
Evidence: sequence homology analysis, microscopy
PMID: 20829291
CAZyme families: GT2,GT2,GT4,GT2,GT2
Paper: Twenty-eight divergent polysaccharide loci specifying within- and amongst-strain capsule diversity in three strains of Bacteroides fragilis. 20829291, Microbiology (Reading). 2010 Nov;156(Pt 11):3255-3269. doi: 10.1099/mic.0.042978-0. Epub 2010 Sep 9.

Comparison of the complete genome sequence of Bacteroides fragilis 638R, originally isolated in the USA, was made with two previously sequenced strains isolated in the UK (NCTC 9343) and Japan (YCH46). The presence of 10 loci containing genes associated with polysaccharide (PS) biosynthesis, each including a putative Wzx flippase and Wzy polymerase, was confirmed in all three strains, despite a lack of cross-reactivity between NCTC 9343 and 638R surface PS-specific antibodies by immunolabelling and microscopy. Genomic comparisons revealed an exceptional level of PS biosynthesis locus diversity. Of the 10 divergent PS-associated loci apparent in each strain, none is similar between NCTC 9343 and 638R. YCH46 shares one locus with NCTC 9343, confirmed by mAb labelling, and a second different locus with 638R, making a total of 28 divergent PS biosynthesis loci amongst the three strains. The lack of expression of the phase-variable large capsule (LC) in strain 638R, observed in NCTC 9343, is likely to be due to a point mutation that generates a stop codon within a putative initiating glycosyltransferase, necessary for the expression of the LC in NCTC 9343. Other major sequence differences were observed to arise from different numbers and variety of inserted extra-chromosomal elements, in particular prophages. Extensive horizontal gene transfer has occurred within these strains, despite the presence of a significant number of divergent DNA restriction and modification systems that act to prevent acquisition of foreign DNA. The level of amongst-strain diversity in PS biosynthesis loci is unprecedented.

Genes in order:

BF9343_1964, 1-1143 (-): CAZyme, GT2 + GT2_Glyco_tranf_2_3
BF9343_1965, 1152-2564 (-)
BF9343_1966, 2561-3727 (-)
BF9343_1967, 3724-4575 (-): CAZyme, GT2 + GT2_Glycos_transf_2
BF9343_1968, 4588-5739 (-): CAZyme, GT4
BF9343_1969, 5736-6770 (-)
BF9343_1970, 6791-7909 (-)
BF9343_1971, 7906-9360 (-): transporter, TC 2.A.66.2.23
BF9343_1972, 9442-10395 (-): transporter, TC 4.D.1.1.3
BF9343_1974, 10785-12005 (-): CAZyme, GT2 + GT2_Glyco_tranf_2_3
BF9343_1975, 12219-13109 (-): CAZyme, GT2 + GT2_Glycos_transf_2
BF9343_1976, 13152-14486 (-)
BF9343_1977, 14479-16695 (-)
BF9343_1978, 16706-17455 (-)